Organism: Burkholderia pseudomallei (strain 668)

Sub-pathway: L-threonine from L-aspartate
Step 4 of 5: Homoserine kinase, gene thrB (BURPS668_A2556), UniProt A3NMH8, EC 2.7.1.39
  L-homoserine + ATP = O-phospho-L-homoserine + ADP + H(+) [RHEA:13985]
  Evidence for the pathway: by sequence model

Pathway: L-threonine biosynthesis (amino-acid biosynthesis) in Burkholderia pseudomallei (strain 668).
